beauvericin
Homo sapiens, Comparative Toxicogenomics Database, MeSH C004456

Beauvericin results in decreased expression of mRNA:
- AATF, ACIN1, ACTB, AEN, AIFM1, ALDOA, APRT, ARHGDIA, MT-ATP6, MT-ATP8, BAX, C1QTNF3, CAAP1, CARD11, CCAR2, CCDC124, CCDC86, CDK2AP2, CHCHD2, CIAPIN1, COTL1, MT-CO3, CPNE1, CSK, MT-CYB, DDIAS, EIF5A, LAT, MATN4, MRPL12, MRPL4, MTATP6P1, MT-ND2, MT-ND3, MT-ND4, MT-ND4L, MT-ND5, PAWR, PDCD11, PDCD2, PDCD4, PDIA4, PFN1, PIDD1, PLK1, PPAN, PPIB, PPP1R14B, RELT, SEC13, SIVA1, SRM, TNFSF10, YBX1, YBX3 (PMID 29203277)
- MT-ND6, SRXN1, TXNIP, UCP2 (PMID 34015425)
- MT-CO1 (PMID 31100301)

Beauvericin results in increased expression of mRNA:
- ARPP21, BCL2, BIRC2, BIRC3, C1QTNF6, CASP10, CASP8, CASP9, CFLAR, EDEM1, FAIM2, INSIG1, MAVS, MOAP1, MYO18A, NLRP1, NOD1, NOL3, OGA, OGT, PDCD2L, PDCD5, PDCD6IP, RNR2, TXNIP (PMID 29203277)
- MT-ND2, MT-ND3, MT-ND4L, MT-ND5, OSGIN1 (PMID 34015425)
- MTRNR2L2, MTRNR2L8 (PMID 36016515)

Interactions in context:
- [beauvericin co-treated with enniatins] results in decreased expression of ABCA1 mRNA (PMID 31100301)
- [beauvericin co-treated with enniatins] results in decreased expression of ABCG1 mRNA (PMID 31100301)
- [beauvericin co-treated with enniatins] results in decreased expression of ACAT2 protein (PMID 32407736)
- [beauvericin co-treated with enniatins] results in decreased expression of ACSL4 protein (PMID 32407736)
- [beauvericin co-treated with enniatins] results in decreased expression of AK4 mRNA (PMID 31100301)
- [beauvericin co-treated with enniatins] results in decreased expression of ALDH5A1 protein (PMID 32407736)
- [beauvericin co-treated with enniatins] results in decreased expression of ANAPC13 protein (PMID 32407736)
- beauvericin inhibits the reaction [Dihydrotestosterone results in increased expression of AR mRNA] (PMID 30716354)
- [beauvericin co-treated with enniatins] results in increased expression of ATP1A1 protein (PMID 32407736)
- [beauvericin co-treated with enniatins] results in decreased expression of ATP1A3 protein (PMID 32407736)
- [beauvericin co-treated with enniatins] results in decreased expression of ATP5PB protein (PMID 32407736)
- [beauvericin co-treated with enniatins] results in decreased expression of ATP5PF protein (PMID 32407736)
- [beauvericin co-treated with enniatins co-treated with ochratoxin A] results in increased expression of ATP6 mRNA (PMID 34015425)
- [beauvericin co-treated with enniatins] results in decreased expression of ATP6 mRNA (PMID 34015425)
- [beauvericin co-treated with enniatins] results in increased expression of ATP6 mRNA (PMID 31100301)
- [Plant Extracts co-treated with beauvericin co-treated with enniatins] results in decreased expression of ATP6 mRNA (PMID 34015425)
- [Plant Extracts co-treated with beauvericin] results in decreased expression of ATP6 mRNA (PMID 34015425)
- [Plant Extracts co-treated with ochratoxin A co-treated with Zearalenone co-treated with beauvericin] results in decreased expression of ATP6 mRNA (PMID 34015425)
- [beauvericin co-treated with enniatins] affects the expression of ATP8 mRNA (PMID 31100301)
- [beauvericin co-treated with enniatins co-treated with ochratoxin A] results in decreased expression of ATP8 mRNA (PMID 34015425)
- [beauvericin co-treated with enniatins] results in decreased expression of ATP8 mRNA (PMID 34015425)
- [Plant Extracts co-treated with beauvericin co-treated with enniatins] results in decreased expression of ATP8 mRNA (PMID 34015425)
- [Plant Extracts co-treated with beauvericin] results in decreased expression of ATP8 mRNA (PMID 34015425)
- [Plant Extracts co-treated with ochratoxin A co-treated with Zearalenone co-treated with beauvericin] results in decreased expression of ATP8 mRNA (PMID 34015425)
- [zearalenol co-treated with beauvericin] results in increased expression of BAX mRNA (PMID 32956828)
- [zearalenol co-treated with beauvericin] results in increased expression of BCL2 mRNA (PMID 32956828)
- [beauvericin co-treated with enniatins] results in decreased expression of BTF3L4 protein (PMID 32407736)
- [beauvericin co-treated with enniatins] results in increased expression of C10ORF88B protein (PMID 32407736)
- [beauvericin co-treated with enniatins] results in decreased expression of C11ORF21 protein (PMID 32407736)
- [zearalenol co-treated with beauvericin] results in increased expression of CASP3 mRNA (PMID 32956828)
- [beauvericin co-treated with enniatins] results in decreased expression of CCDC180 protein (PMID 32407736)
- [beauvericin co-treated with enniatins] results in decreased expression of CCNG2 mRNA (PMID 31100301)
- [beauvericin co-treated with enniatins] results in increased expression of CCT5 protein (PMID 32407736)
- [beauvericin co-treated with enniatins] results in increased expression of CD47 protein (PMID 32407736)
- [beauvericin co-treated with enniatins] results in increased expression of CD81 protein (PMID 32407736)
- [beauvericin co-treated with enniatins] results in decreased expression of CEBPB mRNA (PMID 31100301)
- [beauvericin co-treated with enniatins] results in decreased expression of CEP170P1 protein (PMID 32407736)
- [beauvericin co-treated with enniatins] results in increased expression of CNP protein (PMID 32407736)
- [beauvericin co-treated with enniatins] results in decreased expression of COA6 protein (PMID 32407736)
- [beauvericin co-treated with enniatins] results in increased expression of CORO1C protein (PMID 32407736)
- [beauvericin co-treated with enniatins] affects the expression of COX1 mRNA (PMID 31100301)
- [beauvericin co-treated with enniatins co-treated with ochratoxin A] results in decreased expression of COX1 mRNA (PMID 34015425)
- [beauvericin co-treated with enniatins] results in decreased expression of COX1 mRNA (PMID 34015425)
- [Plant Extracts co-treated with beauvericin co-treated with enniatins] results in decreased expression of COX1 mRNA (PMID 34015425)
- [Plant Extracts co-treated with beauvericin] results in decreased expression of COX1 mRNA (PMID 34015425)
- [Plant Extracts co-treated with ochratoxin A co-treated with Zearalenone co-treated with beauvericin] results in decreased expression of COX1 mRNA (PMID 34015425)
- [beauvericin co-treated with enniatins co-treated with ochratoxin A] results in decreased expression of COX3 mRNA (PMID 34015425)
- [beauvericin co-treated with enniatins] results in decreased expression of COX3 mRNA (PMID 34015425)
- [Plant Extracts co-treated with beauvericin co-treated with enniatins] results in decreased expression of COX3 mRNA (PMID 34015425)
- [Plant Extracts co-treated with beauvericin] results in decreased expression of COX3 mRNA (PMID 34015425)
- [Plant Extracts co-treated with ochratoxin A co-treated with Zearalenone co-treated with beauvericin] results in decreased expression of COX3 mRNA (PMID 34015425)
- [beauvericin co-treated with enniatins] results in increased expression of CPLANE2 protein (PMID 32407736)
- [beauvericin co-treated with enniatins] results in decreased expression of CRIM1 mRNA (PMID 31100301)
- [beauvericin co-treated with enniatins] results in decreased expression of CSDC2 protein (PMID 32407736)
- [beauvericin co-treated with enniatins] results in decreased expression of CTPS1 protein (PMID 32407736)
- [beauvericin co-treated with enniatins] results in decreased expression of CTSD protein (PMID 32407736)
- [beauvericin co-treated with enniatins] results in decreased expression of CXCL8 protein (PMID 32407736)
- [beauvericin co-treated with enniatins] results in decreased expression of CYP4F22 protein (PMID 32407736)
- [beauvericin co-treated with enniatins] results in decreased expression of DCXR protein (PMID 32407736)
- [beauvericin co-treated with enniatins] results in increased expression of DDX47 protein (PMID 32407736)
- [beauvericin co-treated with enniatins] results in increased expression of DHRS7 protein (PMID 32407736)
- [beauvericin co-treated with enniatins] results in increased expression of FAM157A protein (PMID 32407736)
- [beauvericin co-treated with enniatins] results in increased expression of FMC1 protein (PMID 32407736)
- [beauvericin co-treated with enniatins] results in decreased expression of GAA protein (PMID 32407736)
- [beauvericin co-treated with enniatins] results in decreased expression of GNA14 protein (PMID 32407736)
- [beauvericin co-treated with enniatins] results in increased expression of GNAI3 protein (PMID 32407736)
- [beauvericin co-treated with enniatins] results in increased expression of GNB1 protein (PMID 32407736)
- [beauvericin co-treated with enniatins] results in decreased expression of GOLGA1 protein (PMID 32407736)
- [beauvericin co-treated with enniatins] results in increased expression of GPNMB protein (PMID 32407736)
- [beauvericin co-treated with enniatins] results in decreased expression of GPR18 mRNA (PMID 31100301)
- [beauvericin co-treated with enniatins] results in increased expression of H2BC21 protein (PMID 32407736)
- [beauvericin co-treated with enniatins] results in decreased expression of HEXB protein (PMID 32407736)
- [beauvericin co-treated with enniatins] results in decreased expression of HMGCS1 mRNA (PMID 31100301)
- [beauvericin co-treated with enniatins] results in increased expression of HNRNPM protein (PMID 32407736)
- [beauvericin co-treated with enniatins] results in increased expression of HNRNPU protein (PMID 32407736)
- [beauvericin co-treated with enniatins] results in decreased expression of HSPA5 mRNA (PMID 31100301)
- [beauvericin co-treated with enniatins] results in decreased expression of IL32 mRNA (PMID 31100301)
- [beauvericin co-treated with enniatins] results in decreased expression of IMMT protein (PMID 32407736)
- [beauvericin co-treated with enniatins] results in decreased expression of ISLR2 protein (PMID 32407736)
- [beauvericin co-treated with enniatins] results in increased expression of ITGB1 protein (PMID 32407736)
- [beauvericin co-treated with enniatins] results in decreased expression of JSRP1 protein (PMID 32407736)
- [beauvericin co-treated with enniatins] results in decreased expression of KLF12 protein (PMID 32407736)
- [beauvericin co-treated with enniatins] results in decreased expression of KPNB1 protein (PMID 32407736)
- [beauvericin co-treated with enniatins] results in decreased expression of KRT16 protein (PMID 32407736)
- [beauvericin co-treated with enniatins] results in increased expression of KRT27 protein (PMID 32407736)
- [beauvericin co-treated with enniatins] results in increased expression of KRT5 protein (PMID 32407736)
- [beauvericin co-treated with enniatins] results in decreased expression of KRT76 protein (PMID 32407736)
- [beauvericin co-treated with enniatins] results in decreased expression of LAMP2 protein (PMID 32407736)
- [beauvericin co-treated with enniatins] results in increased expression of LGALS14 protein (PMID 32407736)
- [beauvericin co-treated with enniatins] results in decreased expression of MED6 protein (PMID 32407736)
- [beauvericin co-treated with enniatins] results in decreased expression of MRPL12 mRNA (PMID 31100301)
- [beauvericin co-treated with enniatins] results in decreased expression of MTRF1L protein (PMID 32407736)
- [beauvericin co-treated with enniatins] results in increased expression of NARS1 protein (PMID 32407736)
- [beauvericin co-treated with enniatins] results in increased expression of NARS2 protein (PMID 32407736)
- [beauvericin co-treated with enniatins co-treated with ochratoxin A] results in increased expression of ND2 mRNA (PMID 34015425)
- [beauvericin co-treated with enniatins] results in decreased expression of ND2 mRNA (PMID 31100301)
- [beauvericin co-treated with enniatins] results in increased expression of ND2 mRNA (PMID 34015425)
- [Plant Extracts co-treated with beauvericin co-treated with enniatins] results in increased expression of ND2 mRNA (PMID 34015425)
- [Plant Extracts co-treated with beauvericin] results in increased expression of ND2 mRNA (PMID 34015425)
- [Plant Extracts co-treated with ochratoxin A co-treated with Zearalenone co-treated with beauvericin] results in increased expression of ND2 mRNA (PMID 34015425)
- [beauvericin co-treated with enniatins co-treated with ochratoxin A] results in increased expression of ND3 mRNA (PMID 34015425)
- [beauvericin co-treated with enniatins] results in decreased expression of ND3 mRNA (PMID 34015425)
- [beauvericin co-treated with enniatins] results in increased expression of ND3 mRNA (PMID 31100301)
- [Plant Extracts co-treated with beauvericin co-treated with enniatins] results in increased expression of ND3 mRNA (PMID 34015425)
- [Plant Extracts co-treated with beauvericin] results in increased expression of ND3 mRNA (PMID 34015425)
- [Plant Extracts co-treated with ochratoxin A co-treated with Zearalenone co-treated with beauvericin] results in increased expression of ND3 mRNA (PMID 34015425)
- [beauvericin co-treated with enniatins co-treated with ochratoxin A] results in decreased expression of ND4 mRNA (PMID 34015425)
- [beauvericin co-treated with enniatins] results in decreased expression of ND4 mRNA (PMID 34015425)
- [beauvericin co-treated with enniatins] results in increased expression of ND4 mRNA (PMID 31100301)
- [Plant Extracts co-treated with beauvericin co-treated with enniatins] results in increased expression of ND4 mRNA (PMID 34015425)
- [Plant Extracts co-treated with beauvericin] results in increased expression of ND4 mRNA (PMID 34015425)
- [Plant Extracts co-treated with ochratoxin A co-treated with Zearalenone co-treated with beauvericin] results in decreased expression of ND4 mRNA (PMID 34015425)
- [beauvericin co-treated with enniatins co-treated with ochratoxin A] results in increased expression of ND4L mRNA (PMID 34015425)
- [beauvericin co-treated with enniatins] results in decreased expression of ND4L mRNA (PMID 34015425)
- [Plant Extracts co-treated with beauvericin co-treated with enniatins] results in increased expression of ND4L mRNA (PMID 34015425)
- [Plant Extracts co-treated with beauvericin] results in increased expression of ND4L mRNA (PMID 34015425)
- [beauvericin co-treated with enniatins co-treated with ochratoxin A] results in increased expression of ND5 mRNA (PMID 34015425)
- [beauvericin co-treated with enniatins] results in decreased expression of ND5 mRNA (PMID 31100301, 34015425)
- [Plant Extracts co-treated with beauvericin co-treated with enniatins] results in increased expression of ND5 mRNA (PMID 34015425)
- [Plant Extracts co-treated with beauvericin] results in increased expression of ND5 mRNA (PMID 34015425)
- [beauvericin co-treated with enniatins co-treated with ochratoxin A] results in decreased expression of ND6 mRNA (PMID 34015425)
- [beauvericin co-treated with enniatins] results in decreased expression of ND6 mRNA (PMID 34015425)
- [Plant Extracts co-treated with beauvericin co-treated with enniatins] results in increased expression of ND6 mRNA (PMID 34015425)
- [Plant Extracts co-treated with beauvericin] results in increased expression of ND6 mRNA (PMID 34015425)
- [beauvericin co-treated with enniatins] results in increased expression of NDRG1 protein (PMID 32407736)
- [beauvericin co-treated with enniatins] results in decreased expression of NEXN-AS1 protein (PMID 32407736)
- [beauvericin co-treated with enniatins] results in decreased expression of NQO1 mRNA (PMID 31100301)
- [beauvericin co-treated with enniatins] results in increased expression of NUDT1 protein (PMID 32407736)
- [beauvericin co-treated with enniatins co-treated with ochratoxin A] results in decreased expression of OSGIN1 mRNA (PMID 34015425)
- [beauvericin co-treated with enniatins] results in decreased expression of OSGIN1 mRNA (PMID 31100301, 34015425)
- [Plant Extracts co-treated with beauvericin] results in increased expression of OSGIN1 mRNA (PMID 34015425)
- [beauvericin co-treated with enniatins] results in increased expression of OSTC protein (PMID 32407736)
- [beauvericin co-treated with enniatins] results in increased expression of PARVG protein (PMID 32407736)
- [beauvericin co-treated with enniatins] results in increased expression of PFN1 protein (PMID 32407736)
- [beauvericin co-treated with enniatins] results in increased expression of PGAM1 protein (PMID 32407736)
- [beauvericin co-treated with enniatins] results in increased expression of PGK1 protein (PMID 32407736)
- [beauvericin co-treated with enniatins] results in increased expression of PHGDH protein (PMID 32407736)
- [beauvericin co-treated with enniatins] results in decreased expression of PHKA2 protein (PMID 32407736)
- [beauvericin co-treated with enniatins] results in decreased expression of PLS3 protein (PMID 32407736)
- [beauvericin co-treated with enniatins] results in decreased expression of POTEJ protein (PMID 32407736)
- [beauvericin co-treated with enniatins] results in increased expression of PPA1 protein (PMID 32407736)
- [beauvericin co-treated with enniatins] results in decreased expression of PPIAL4A protein (PMID 32407736)
- [beauvericin co-treated with enniatins] results in decreased expression of PPT1 protein (PMID 32407736)
- [beauvericin co-treated with enniatins] results in increased expression of PRKCA protein (PMID 32407736)
- [beauvericin co-treated with enniatins] results in increased expression of PSMA5 protein (PMID 32407736)
- [beauvericin co-treated with enniatins] results in decreased expression of PSME4 protein (PMID 32407736)
- [beauvericin co-treated with enniatins] results in increased expression of PTGES3 protein (PMID 32407736)
- [beauvericin co-treated with enniatins] results in increased expression of PTPRC protein (PMID 32407736)
- [beauvericin co-treated with enniatins] results in decreased expression of RAB11FIP5 protein (PMID 32407736)
- [beauvericin co-treated with enniatins] results in increased expression of RAB5A protein (PMID 32407736)
- [beauvericin co-treated with enniatins] results in increased expression of RAC3 protein (PMID 32407736)
- [beauvericin co-treated with enniatins] results in increased expression of RAP1A protein (PMID 32407736)
- [beauvericin co-treated with enniatins] affects the expression of RNR2 mRNA (PMID 31100301)
- [beauvericin co-treated with enniatins co-treated with ochratoxin A] results in decreased expression of RNR2 mRNA (PMID 34015425)
- [beauvericin co-treated with enniatins] results in decreased expression of RNR2 mRNA (PMID 34015425)
- [Plant Extracts co-treated with beauvericin co-treated with enniatins] results in decreased expression of RNR2 mRNA (PMID 34015425)
- [Plant Extracts co-treated with ochratoxin A co-treated with Zearalenone co-treated with beauvericin] results in decreased expression of RNR2 mRNA (PMID 34015425)
- [beauvericin co-treated with enniatins] results in increased expression of RP2 protein (PMID 32407736)
- [beauvericin co-treated with enniatins] results in increased expression of RPL37A protein (PMID 32407736)
- [beauvericin co-treated with enniatins] results in increased expression of RPL5 protein (PMID 32407736)
- [beauvericin co-treated with enniatins] results in decreased expression of RPL8 protein (PMID 32407736)
- [beauvericin co-treated with enniatins] results in increased expression of RXRA protein (PMID 32407736)
- [beauvericin co-treated with enniatins] results in decreased expression of SCML2 protein (PMID 32407736)
- [beauvericin co-treated with enniatins] results in decreased expression of SDF2L1 protein (PMID 32407736)
- [beauvericin co-treated with enniatins] results in increased expression of SDR42E2 protein (PMID 32407736)
- [beauvericin co-treated with enniatins] results in increased expression of SLC1A5 protein (PMID 32407736)
- [beauvericin co-treated with enniatins] results in increased expression of SLC2A1 protein (PMID 32407736)
- [beauvericin co-treated with enniatins] results in increased expression of SLC3A2 protein (PMID 32407736)
- [beauvericin co-treated with enniatins] results in increased expression of SNRPD2 protein (PMID 32407736)
- [beauvericin co-treated with enniatins] results in decreased expression of SNRPD3 protein (PMID 32407736)
- [beauvericin co-treated with enniatins] results in increased expression of SRSF7 protein (PMID 32407736)
- [beauvericin co-treated with enniatins co-treated with ochratoxin A] results in decreased expression of SRXN1 mRNA (PMID 34015425)
- [beauvericin co-treated with enniatins] results in decreased expression of SRXN1 mRNA (PMID 31100301, 34015425)
- [Plant Extracts co-treated with beauvericin co-treated with enniatins] results in decreased expression of SRXN1 mRNA (PMID 34015425)
- [Plant Extracts co-treated with beauvericin] results in decreased expression of SRXN1 mRNA (PMID 34015425)
- [beauvericin co-treated with enniatins] results in decreased expression of SSBP1 protein (PMID 32407736)
- [beauvericin co-treated with enniatins] results in decreased expression of TBC1D2B protein (PMID 32407736)
- [beauvericin co-treated with enniatins] results in decreased expression of TCN2 protein (PMID 32407736)
- [beauvericin co-treated with enniatins] results in decreased expression of TCP11L1 protein (PMID 32407736)
- [beauvericin co-treated with enniatins] results in decreased expression of TCP11L2 protein (PMID 32407736)
- [beauvericin co-treated with enniatins] results in increased expression of THYN1 protein (PMID 32407736)
- [beauvericin co-treated with enniatins] results in decreased expression of TIMM9 protein (PMID 32407736)
- [beauvericin co-treated with enniatins] results in decreased expression of TK1 protein (PMID 32407736)
- [beauvericin co-treated with enniatins] results in increased expression of TMEM263 protein (PMID 32407736)
- [beauvericin co-treated with enniatins] results in decreased expression of TOMM22 protein (PMID 32407736)
- [beauvericin co-treated with enniatins] results in decreased expression of TOMM7 protein (PMID 32407736)
- [beauvericin co-treated with enniatins] results in increased expression of TUBA1B protein (PMID 32407736)
- [beauvericin co-treated with enniatins] results in increased expression of TUBB protein (PMID 32407736)
- [beauvericin co-treated with enniatins] results in increased expression of TUBB3 protein (PMID 32407736)
- [beauvericin co-treated with enniatins] results in increased expression of TUBB4A protein (PMID 32407736)
- [beauvericin co-treated with enniatins] results in increased expression of TUBB4B protein (PMID 32407736)
- [beauvericin co-treated with enniatins co-treated with ochratoxin A] results in increased expression of TXNIP mRNA (PMID 34015425)
- [Plant Extracts co-treated with beauvericin co-treated with enniatins] results in increased expression of TXNIP mRNA (PMID 34015425)
- [Plant Extracts co-treated with beauvericin] results in increased expression of TXNIP mRNA (PMID 34015425)
- [beauvericin co-treated with enniatins co-treated with ochratoxin A] results in increased expression of UCP2 mRNA (PMID 34015425)
- [beauvericin co-treated with enniatins] results in decreased expression of UCP2 mRNA (PMID 31100301, 34015425)
- [Plant Extracts co-treated with beauvericin co-treated with enniatins] results in increased expression of UCP2 mRNA (PMID 34015425)
- [Plant Extracts co-treated with beauvericin] results in increased expression of UCP2 mRNA (PMID 34015425)
- [Plant Extracts co-treated with ochratoxin A co-treated with Zearalenone co-treated with beauvericin] results in decreased expression of UCP2 mRNA (PMID 34015425)
- [beauvericin co-treated with enniatins] results in decreased expression of UCP3 mRNA (PMID 31100301)
- [beauvericin co-treated with enniatins] results in increased expression of YKT6 protein (PMID 32407736)

Effects on cell and tissue processes:
- beauvericin affects apoptotic process, in Neurons, Cell Line, Tumor (PMID 33872728)
- [beauvericin co-treated with zearalenol] affects apoptotic process, in Neurons, Cell Line, Tumor (PMID 33872728)
- beauvericin results in increased cell death, in Caco-2 Cells (PMID 27234500)
- beauvericin results in decreased cell population proliferation, in Caco-2 Cells (PMID 27234500)
- [beauvericin affects mitotic cell cycle process] which results in increased G0 to G1 transition, in Neurons, Cell Line, Tumor (PMID 33872728)
- [[beauvericin co-treated with zearalenol] affects mitotic cell cycle process] which results in increased G0 to G1 transition, in Neurons, Cell Line, Tumor (PMID 33872728)
- [beauvericin affects mitotic cell cycle process] which results in decreased G2/M transition of mitotic cell cycle, in Neurons, Cell Line, Tumor (PMID 33872728)
- [[beauvericin co-treated with zearalenol] affects mitotic cell cycle process] which results in decreased G2/M transition of mitotic cell cycle, in Neurons, Cell Line, Tumor (PMID 33872728)
- beauvericin results in increased glutathione metabolic process, in Neural Stem Cells, Cell Line, Tumor (PMID 32956828)
- [beauvericin results in increased glutathione metabolic process] which results in decreased oxidation of Glutathione, in Neural Stem Cells, Cell Line, Tumor (PMID 32956828)
- [zearalenol co-treated with beauvericin] results in increased glutathione metabolic process, in Neural Stem Cells, Cell Line, Tumor (PMID 32956828)
- [[zearalenol co-treated with beauvericin] results in increased glutathione metabolic process] which results in decreased oxidation of Glutathione, in Neural Stem Cells, Cell Line, Tumor (PMID 32956828)
- beauvericin affects mitotic cell cycle process, in Neurons, Cell Line, Tumor (PMID 33872728)
- [beauvericin affects mitotic cell cycle process] which results in decreased mitotic S phase, in Neurons, Cell Line, Tumor (PMID 33872728)
- [beauvericin co-treated with zearalenol] affects mitotic cell cycle process, in Neurons, Cell Line, Tumor (PMID 33872728)
- [[beauvericin co-treated with zearalenol] affects mitotic cell cycle process] which results in decreased mitotic S phase, in Neurons, Cell Line, Tumor (PMID 33872728)
- beauvericin results in increased necrotic cell death, in Neurons, Cell Line, Tumor (PMID 33872728)
- beauvericin results in increased positive regulation of cell death, in HCT116 Cells (PMID 25178661)
- beauvericin results in increased positive regulation of cell death, in Hep G2 Cells (PMID 25178661)
- [beauvericin co-treated with enniatins] affects reactive oxygen species metabolic process, in Endothelial Cells, Cell Line, Intracellular Space (PMID 34015425)
- [[beauvericin co-treated with enniatins] affects reactive oxygen species metabolic process] which results in decreased abundance of Reactive Oxygen Species, in Endothelial Cells, Cell Line, Intracellular Space (PMID 34015425)
- [beauvericin co-treated with enniatins co-treated with Plant Extracts] affects reactive oxygen species metabolic process, in Endothelial Cells, Cell Line, Intracellular Space (PMID 34015425)
- [[beauvericin co-treated with enniatins co-treated with Plant Extracts] affects reactive oxygen species metabolic process] which results in increased abundance of Reactive Oxygen Species, in Endothelial Cells, Cell Line, Intracellular Space (PMID 34015425)
- [Plant Extracts co-treated with beauvericin] affects reactive oxygen species metabolic process, in Endothelial Cells, Cell Line, Intracellular Space (PMID 34015425)
- [[Plant Extracts co-treated with beauvericin] affects reactive oxygen species metabolic process] which results in increased abundance of Reactive Oxygen Species, in Endothelial Cells, Cell Line, Intracellular Space (PMID 34015425)
- [Plant Extracts co-treated with ochratoxin A co-treated with Zearalenone co-treated with beauvericin] affects reactive oxygen species metabolic process, in Endothelial Cells, Cell Line, Intracellular Space (PMID 34015425)
- [[Plant Extracts co-treated with ochratoxin A co-treated with Zearalenone co-treated with beauvericin] affects reactive oxygen species metabolic process] which results in increased abundance of Reactive Oxygen Species, in Endothelial Cells, Cell Line, Intracellular Space (PMID 34015425)
- beauvericin affects regulation of reactive oxygen species biosynthetic process, in Neural Stem Cells, Cell Line, Tumor (PMID 32956828)
- [zearalenol co-treated with beauvericin] affects regulation of reactive oxygen species biosynthetic process, in Neural Stem Cells, Cell Line, Tumor (PMID 32956828)
